# PPP6R3
Organism: Homo sapiens
Identifier: Q5H9R7
Protein name: Serine/threonine-protein phosphatase 6 regulatory subunit 3

Regulation collected from pathway and interaction resources:
ATM (Serine-protein kinase ATM) acts on PPP6R3 [NetworKIN, SPIKE; PMID 17570479, 17525332]
FOS (Protein c-Fos) regulates transcription of PPP6R3 [JASPAR, PAZAR, DoRothEA confidence C; PMID 20139302]
Binding partners, no direction known: ANKRD28 [HINT, IntAct, SPIKE; PMID 18186651, 24255178, 35271311]; PPP6C [HINT, InnateDB, IntAct; PMID 18186651, 21187329, 24255178, 28330616, 33961781, 16769727]

Intercellular roles and location: intracellular